Pathway figure: Schematic of how PDE5 inhibitors and DNA damaging drugs interact to kill T24 cells
Paper: Phosphodiesterase 5 Inhibitors Enhance Chemotherapy Killing in Gastrointestinal/Genitourinary Cancer Cells. Laurence Booth, et al. Mol Pharmacol. 2014 Mar;85(3):408-419. PMC3935155, Fig. 8

Caption: A schematic of how PDE5 inhibitors and DNA damaging drugs interact to kill T24 cells. PDE5 inhibitors such as sildenafil inhibit PDE5, which leads to increased cGMP levels, increased iNOS expression, and elevated levels of NO. DNA damaging drugs stimulate the production of ROS that is counteracted by ATM. ROS and NO generate peroxynitrite, which inhibits the protein tyrosine phosphatase that inhibits CD95. CD95 becomes activated, stimulating (1) the extrinsic apoptosis pathway and (2) through RIP-1, an autophagy pathway that also leads to cell killing. BID, BH3 interacting-domain death agonist.
